Dihydrotestosterone
Rodentia, Comparative Toxicogenomics Database, MeSH D013196

Interactions in context:
- Dihydrotestosterone binds to and results in increased activity of NR1I2 protein (PMID 16054614)

Effects on cell and tissue processes:
- Dihydrotestosterone results in increased positive regulation of intracellular estrogen receptor signaling pathway, in Uterus (PMID 30192161)
